Summary of myocardial cellular effects and the injury response induced by anthracyclines
The tell-tale heart: molecular and cellular responses to childhood anthracycline exposure. Merry L. Lindsey, et al. Am J Physiol Heart Circ Physiol. 2014 Nov 15;307(10):H1379-H1389. PMC4233297, F2

Summary of myocardial cellular effects and the injury response induced by anthracyclines. Blue, absence abrogates cardiac dysfunction or protects from apoptosis; green, downregulation of mRNA and pathway inhibition; yellow, mediates apoptotic response; red, expression increases or enhances cardiac dysfunction; orange, absence enhances cardiac dysfunction. Anthracycline exposure increases p53, and global knockout abrogates the cardiotoxic response. HSF11, heat shock factor 11; Nox2, cofactor for NADPH oxidase; TopIIβ, topoisomerase II-β; HSP27, heat shock protein 27; PARP, poly(ADP-ribose)polymerase; HSP90, heat shock protein 90; GATA4, transcription factor; NFAT5, nuclear factor of activated T cells; mTOR, mammalian target of rapamycin; p38-MAPK, p38 mitogen-activated protein kinase; p-p300/CBP, phosphorylated p300/CREB binding protein; BRCA2, breast cancer susceptibility gene 2; Bcl2:Bax ratio, ratio of B-cell lymphoma 2 to bcl2-like protein 4; miR-146a, microRNA 146a; ROS, reactive oxygen species; CCPK-II, calcium calmodulin-dependent protein kinase II; Nrdp1, E3 ubiquitin ligase; Ub-proteasome, ubiquitinated proteasome; Casp3, caspase 3; Bax, bl2-like protein 4; Fas, ligand for Fas receptor; NF-κB, nuclear factor-κ light chain enhancer of activated B cells; MMPs, matrix metalloproteinases; TLR4, Toll-like receptor 4.

Automatic matches of the figure's words to Homo sapiens gene names (unchecked): NFAT5, MTOR, GATA4, BRCA2, BAX, CASP3, FAS, TLR4
